Diacylglyceryl-2-trimethylaminoethylphosphonate (cpd12747) in ModelSEED biochemistry

formula C10H18NO7PR2, charge 0, mass 297.0; SMILES *C(=O)OCC(COP(=O)([O-])CC[N+](C)(C)C)OC(*)=O

Synonyms: Diacylglyceryl-N-trimethyl-2-aminoethylphosphonate

KEGG C05676

Formed in:
- CMP-2-trimethylaminoethylphosphonate + 1,2-Diacyl-sn-glycerol <=> CMP + H+ + Diacylglyceryl-2-trimethylaminoethylphosphonate (rxn06812, EC 2.7.8.2)
- Diacylglyceryl-2-aminoethylphosphonate <=> Diacylglyceryl-2-trimethylaminoethylphosphonate (rxn06813)